Organism: Homo sapiens
Source: CollecTRI2 (part 3 of 3)
Regulator class: DNA-binding transcription factor
Content: signed links from curated resources and from text mining of abstracts (ExTRI2); counts in brackets are statements of an increase or a decrease

Repressed targets, continued:
- CTSS: ExTRI2; PMID 33159886
- CXCL12: ExTRI2 (0 up, 2 down); PMID 7224758, 29634345, 26002466
- CXCL13: ExTRI2 (0 up, 2 down); PMID 30553016, 19910389
- CXCL3 (C-X-C motif chemokine ligand 3): ExTRI2 (2 up, 5 down); PMID 31419224, 23766851, 21406003, 29634345, 35222401, 24054867, 25280775, 31842927
- CXCL9: ExTRI2; PMID 19910389
- CYBA: ExTRI2; PMID 32089781, 25399330
- CYBB: ExTRI2 (2 up, 8 down); PMID 27521459, 35470467, 32676950, 25732597, 25484314, 36777848, 38046402, 32555166 and 4 more
- CYP1A2: ExTRI2 (1 up, 1 down); PMID 32791187, 32503880, 23948738, 30645874, 27466007
- CYP2D6: ExTRI2 (0 up, 3 down); PMID 37916628
- CYP2E1: ExTRI2 (3 up, 5 down); PMID 37113990, 24924401, 29964319, 35968694, 33057513, 24500986, 26278389, 19671018 and 1 more
- CYP2U1: ExTRI2; PMID 16828809, 22808024
- CYP7A1: ExTRI2 (1 up, 6 down); PMID 28364638, 33522359, 34767876, 23710285, 22345550, 32371093, 36795945
- CYP8B1: ExTRI2 (1 up, 1 down); PMID 34767876, 32371093, 22345550
- DDIT3: ExTRI2, GOA, NTNU Curated (11 up, 20 down); PMID 14978030, 22691366, 29031566, 24403532, 35104011, 30081710, 22959925, 29424794 and 23 more
- DICER1 (dicer 1, ribonuclease III): ExTRI2 (3 up, 1 down); PMID 32737764, 32142889
- DLX3: ExTRI2; PMID 37249312
- DNM1L: ExTRI2 (0 up, 2 down); PMID 37333454
- EDN1: ExTRI2 (1 up, 3 down); PMID 27297870, 34277779, 28778983
- EGR1: ExTRI2; PMID 23766851
- EIF2A: ExTRI2 (1 up, 1 down); PMID 32943607, 32390514
- EIF2AK3: ExTRI2 (2 up, 2 down); PMID 34923041, 32943607, 35242279, 31861550, 32309436
- ELANE: ExTRI2 (0 up, 2 down); PMID 16324149, 20216230
- ELN: ExTRI2; PMID 36367485
- EPAS1: ExTRI2 (1 up, 2 down); PMID 36791645, 24062466
- EPO: ExTRI2; PMID 23281030
- ERN2: ExTRI2; PMID 34923041
- ESR1: ExTRI2 (1 up, 1 down); PMID 32497626, 30597961, 31649209
- ESR2: ExTRI2 (1 up, 1 down); PMID 31442293, 33068552
- ESRRA: ExTRI2; PMID 27713154
- F2RL1: ExTRI2 (0 up, 2 down); PMID 38001823
- FABP4: ExTRI2 (6 up, 2 down); PMID 37760019, 24075747, 22936178, 31901728
- FABP5 (fatty acid binding protein 5): ExTRI2; PMID 30706921, 23710285
- FASLG: ExTRI2 (1 up, 1 down); PMID 30594636, 24925527, 35677438
- FASN: ExTRI2 (1 up, 2 down); PMID 36799021, 31901728, 18281592, 29309075, 36921709
- FEN1: ExTRI2 (2 up, 3 down); PMID 24486718
- FGF2 (fibroblast growth factor 2): ExTRI2; PMID 36400285
- FN1: ExTRI2 (6 up, 17 down); PMID 24691097, 24025640, 29946261, 28986066, 27840317, 32442538, 37723559, 23056222 and 16 more
- FOCAD: ExTRI2; PMID 32898818
- FOS: ExTRI2 (0 up, 2 down); PMID 19376150, 23954472, 35242279
- FOSL1: ExTRI2 (1 up, 1 down); PMID 35242279, 22163265, 34352368, 19376150
- FOXA1: ExTRI2; PMID 31558435
- FOXM1: ExTRI2; PMID 33155244
- FOXP3 (forkhead box P3): ExTRI2; PMID 31840803, 34319507
- FPR2 (formyl peptide receptor 2): ExTRI2 (1 up, 1 down); PMID 32106380
- G6PC1: ExTRI2 (0 up, 2 down); PMID 6553084, 20086057
- GADD45A: ExTRI2 (0 up, 4 down); PMID 24258214, 23766851, 25280775, 19376150, 26890145
- GFAP: ExTRI2 (0 up, 5 down); PMID 22855800, 19908287, 36400285, 21882243, 32372950
- GLS (glutaminase): ExTRI2; PMID 37928274, 33672789
- GPT: ExTRI2 (0 up, 4 down); PMID 25092713, 22677785, 25193093, 22762311
- GRK2: ExTRI2; PMID 30233596
- GSDMD: ExTRI2 (1 up, 2 down); PMID 36641891, 36040608, 36184484, 37872361
- GSK3B: ExTRI2 (1 up, 2 down); PMID 33938317, 37156294, 35242279, 35084215, 35367744, 35306369, 27477809, 31900718
- GSTO2: ExTRI2 (1 up, 1 down); PMID 29108910, 32987309
- HAVCR1: ExTRI2 (1 up, 3 down); PMID 37567421, 30214546, 32385622, 34490833
- HDAC4 (histone deacetylase 4): ExTRI2; PMID 23921124
- HMGB1 (high mobility group box 1): ExTRI2 (5 up, 24 down); PMID 37232576, 25979658, 37872565, 30370641, 25614361, 37364421, 33012373, 27569388 and 13 more
- HMGCS1 (3-hydroxy-3-methylglutaryl-CoA synthase 1): ExTRI2; PMID 18281592
- HNF4A: ExTRI2 (1 up, 1 down); PMID 25222179, 33933676, 31547152
- HOXA5: ExTRI2; PMID 32534105
- HPGD (15-hydroxyprostaglandin dehydrogenase): ExTRI2 (0 up, 2 down); PMID 33842405
- HSPB6: ExTRI2; PMID 33713981
- HSPD1: ExTRI2 (0 up, 2 down); PMID 32603696, 31504964
- ICAM1: ExTRI2 (7 up, 18 down); PMID 23977989, 21414301, 19190763, 27155396, 23843865, 30617294, 27840317, 24998495 and 12 more
- IDO1: ExTRI2 (1 up, 1 down); PMID 32771520, 32317184
- IFIT2: ExTRI2; PMID 35198887
- IFNAR1: ExTRI2; PMID 32500632
- IFNG: ExTRI2 (4 up, 6 down); PMID 24615891, 29155145, 33159886, 22250088, 33710617, 30625116, 32871358, 36233013 and 1 more
- IGFBP1: ExTRI2; PMID 23017736
- IGKV1-27: ExTRI2 (1 up, 1 down); PMID 35724838
- IKBKB (inhibitor of nuclear factor kappa B kinase subunit beta): ExTRI2, GEREDB (0 up, 2 down); PMID 20193356
- IL13: ExTRI2 (0 up, 3 down); PMID 32628788, 15998787, 20298567
- IL15 (interleukin 15): ExTRI2; PMID 21882243
- IL17A: ExTRI2 (0 up, 5 down); PMID 33045867, 23533698, 29941222, 33648937, 36233013, 26293820
- IL1A: ExTRI2, CytReg (3 up, 3 down); PMID 27211851, 30913518, 28533375, 38141891, 32690656
- IL1B (interleukin 1 beta): ExTRI2, CytReg (21 up, 43 down); PMID 27211851, 34764818, 31213138, 22370093, 33045867, 33919055, 30214546, 35417750 and 53 more
- IL2: ExTRI2 (3 up, 2 down); PMID 29155145, 23945499, 23583300, 29565500
- IL2RA: ExTRI2 (1 up, 1 down); PMID 23945499, 32702509
- IL4: ExTRI2 (1 up, 2 down); PMID 34023435, 15998787, 20298567, 30025621
- IL6: ExTRI2, CytReg (24 up, 54 down); PMID 27211851, 34764818, 21127061, 25710172, 31763378, 23906629, 29659176, 35218740 and 67 more
- IREB2: ExTRI2; PMID 37523980
- IRF1 (interferon regulatory factor 1): ExTRI2 (0 up, 2 down); PMID 32641994
- IRF3: ExTRI2; PMID 16585964
- ITGB2: ExTRI2; PMID 21882243
- ITGB7 (integrin subunit beta 7): ExTRI2 (1 up, 1 down); PMID 32929153
- ITPR3: ExTRI2 (0 up, 3 down); PMID 25796361
- IVL: ExTRI2 (0 up, 2 down); PMID 38001823, 32751111
- KDR: ExTRI2 (1 up, 1 down); PMID 24062466, 36768878
- KEAP1: ExTRI2 (28 up, 50 down); PMID 17925401, 32571982, 18434303, 36613859, 19279002, 28785522, 20452971, 30259744 and 102 more
- KLF10: ExTRI2; PMID 37210762
- KLF2: ExTRI2 (1 up, 1 down); PMID 31144355, 29161413
- KLK4: ExTRI2; PMID 37249312
- KRT10: ExTRI2 (1 up, 1 down); PMID 38001823, 24854091, 36772996
- LBP: ExTRI2; PMID 37862331
- LCN2: ExTRI2 (1 up, 3 down); PMID 37286028, 33398418, 26350099, 37958847
- LDLR: ExTRI2 (1 up, 1 down); PMID 34784295, 18281592
- LGALS3: ExTRI2 (1 up, 3 down); PMID 36333557, 24126418
- LINC-ROR: ExTRI2 (0 up, 3 down); PMID 25231996, 32717274, 32030632
- LONP1: ExTRI2 (1 up, 1 down); PMID 32603696
- LPL: ExTRI2 (2 up, 1 down); PMID 32739175, 31901728
- LTB4R: NTNU Curated; PMID 22911891
- MAFF: ExTRI2; PMID 35242279, 28222515
- MAPK8: ExTRI2 (3 up, 4 down); PMID 30153650, 29959995, 35242279, 31419730, 35027562, 28351005, 31605506, 32454347 and 1 more
- MAS1: ExTRI2; PMID 29211853
- MCU: ExTRI2; PMID 34189138
- MECP2: ExTRI2 (0 up, 3 down); PMID 34272506, 35595779, 33627628
- MELTF: ExTRI2 (0 up, 2 down); PMID 37573837
- MET: ExTRI2 (3 up, 2 down); PMID 29291022
- MIR144: ExTRI2; PMID 31243572
- MIR17HG: ExTRI2 (0 up, 2 down); PMID 33418948
- MIR181C: ExTRI2 (0 up, 4 down); PMID 28383996, 31717324, 28976551, 31078780
- MIR206: ExTRI2 (0 up, 4 down); PMID 23921124, 29291022
- MIR26A1: ExTRI2; PMID 38061129
- MIR27A: ExTRI2 (0 up, 3 down); PMID 36309619, 26171875
- MIR378A: ExTRI2; PMID 26393425
- MITF: ExTRI2 (1 up, 2 down); PMID 32978520, 37509452
- MLKL: ExTRI2; PMID 36000575
- MMP1: ExTRI2 (5 up, 3 down); PMID 28011874, 30597920, 36290604, 31527696, 32679512, 33351957
- MMP13 (matrix metallopeptidase 13): ExTRI2 (0 up, 2 down); PMID 27463229, 34466014
- MMP8: ExTRI2; PMID 30470240
- MMP9: ExTRI2 (14 up, 14 down); PMID 20862369, 34483918, 31717324, 29973599, 30076913, 21176673, 34069882, 26194347 and 14 more
- MPO: ExTRI2; PMID 32132514
- MSH2: ExTRI2 (0 up, 4 down); PMID 33414469
- MTHFD2: ExTRI2, SIGNOR (2 up, 1 down); PMID 22789539, 31575956
- MUC5AC: ExTRI2, GEREDB (4 up, 8 down); PMID 20216230, 25239867, 37879430, 29998888, 29508465, 36421442, 25701884
- MVP: ExTRI2 (0 up, 2 down); PMID 35582448
- MYC: ExTRI2, NTNU Curated (2 up, 2 down); PMID 22911891, 34628069, 32967239, 37511362, 32619021, 27477809, 35920301, 29161413
- MYD88: ExTRI2 (0 up, 2 down); PMID 29678610, 30399570
- MYH7: ExTRI2 (0 up, 3 down); PMID 28373008, 28515695, 27048381
- MYOCD: ExTRI2; PMID 29745556
- MYOG: ExTRI2 (0 up, 3 down); PMID 33136552, 25111334, 36499650
- NAF1: ExTRI2 (0 up, 2 down); PMID 30936423, 29765509
- NCOA4: ExTRI2 (0 up, 2 down); PMID 38042221, 36724221
- NECTIN1: ExTRI2; PMID 37249312
- NFATC1: ExTRI2 (0 up, 3 down); PMID 31964469, 23954472, 30030965, 28515152
- NFE2L3: ExTRI2 (0 up, 2 down); PMID 36585756, 28152064
- NFKBIA: ExTRI2; PMID 29454613
- NFKBIZ: ExTRI2 (1 up, 1 down); PMID 36817140, 37573838
- NLRP2 (NLR family pyrin domain containing 2): ExTRI2; PMID 34767031
- NLRP3: ExTRI2 (9 up, 42 down); PMID 38087170, 35417750, 27308893, 33713981, 34953939, 31870428, 24798340, 37993958 and 37 more
- NOS1: ExTRI2 (2 up, 2 down); PMID 35084215, 30285465
- NOS2: ExTRI2 (13 up, 35 down); PMID 33249045, 25247252, 37852325, 30810907, 24304388, 31442293, 23891677, 24025640 and 40 more
- NOX1 (NADPH oxidase 1): ExTRI2 (0 up, 2 down); PMID 36617822
- NOX4: ExTRI2, NTNU Curated (10 up, 7 down); PMID 21399967, 21443946, 29621765, 37237889, 33242180, 36451220, 38060313, 29454613 and 4 more
- NPPA: ExTRI2 (2 up, 3 down); PMID 28373008, 28515695, 35029280, 27048381
- NPPB: ExTRI2 (0 up, 3 down); PMID 28373008, 28515695, 27048381
- NR1H3: ExTRI2 (0 up, 2 down); PMID 27311796, 21504366
- NR1H4: ExTRI2 (1 up, 6 down); PMID 35204252, 27311796, 30520052, 26305715, 38043107
- NR1I2: ExTRI2 (1 up, 1 down); PMID 22345550, 21281708
- NUMB: ExTRI2 (0 up, 3 down); PMID 29362432
- OASL: ExTRI2; PMID 36035360
- OGT: ExTRI2; PMID 28280036
- PARP1: ExTRI2; PMID 29126308
- PCK1: ExTRI2; PMID 24924401
- PDGFRB: ExTRI2; PMID 27645114, 25716320
- PDX1 (pancreatic and duodenal homeobox 1): ExTRI2 (3 up, 2 down); PMID 35192689, 36187092, 38000461, 32534105, 36109786
- PEBP1: ExTRI2 (0 up, 2 down); PMID 31778952
- PEX16: ExTRI2; PMID 37567517
- PFKFB3: ExTRI2 (1 up, 1 down); PMID 29275212, 32460388, 29161413
- PGK1: ExTRI2; PMID 34687175, 35529443
- PGR (progesterone receptor): ExTRI2 (1 up, 1 down); PMID 36634873, 31616183
- PHLPP2: ExTRI2; PMID 35612366
- PLA2G4A: NTNU Curated; PMID 22911891
- PLAT (plasminogen activator, tissue type): ExTRI2 (0 up, 6 down); PMID 32238698, 33451022
- PLAU: ExTRI2; PMID 28758961
- PMAIP1: ExTRI2; PMID 23766851
- POSTN: ExTRI2 (0 up, 3 down); PMID 30186543, 36421442
- POTEF: ExTRI2 (0 up, 2 down); PMID 22767273, 23226795
- POU5F1: ExTRI2 (1 up, 2 down); PMID 27020754, 37850827
- PRKAA1 (protein kinase AMP-activated catalytic subunit alpha 1): ExTRI2 (1 up, 3 down); PMID 30277819, 37861880
- PRNP (prion protein (Kanno blood group)): ExTRI2, NTNU Curated; PMID 18769717, 25242137
- PROM1: ExTRI2 (0 up, 4 down); PMID 36274148, 35696363, 36672696, 35208536, 25222179
- PRRX1: ExTRI2; PMID 31575956, 36001172
- PTCH1: ExTRI2; PMID 32053600
- PTEN: ExTRI2 (0 up, 3 down); PMID 33051413
- PTGDS: ExTRI2 (4 up, 1 down); PMID 24029383, 25968070
- PTGS2: ExTRI2, GEREDB, NTNU Curated (16 up, 27 down); PMID 16172382, 22911891, 25247252, 27470422, 33262465, 25804610, 34046979, 27621050 and 37 more
- PTPA: ExTRI2; PMID 38165499
- PTPN1: ExTRI2; PMID 29423494
- PYCARD: ExTRI2; PMID 34844623
- RAC1: ExTRI2; PMID 23413426
- RAC2: ExTRI2; PMID 21062981
- RBX1 (ring-box 1): ExTRI2, NTNU Curated (2 up, 1 down); PMID 20452971
- RELA: ExTRI2 (2 up, 6 down); PMID 36786954, 30471963, 29474348, 34953939, 31769924, 18588981, 24915933, 31561304 and 1 more
- REN: ExTRI2 (0 up, 2 down); PMID 35350536, 37796433
- RENBP: ExTRI2 (1 up, 1 down); PMID 23434766
- RFC4: ExTRI2 (0 up, 2 down); PMID 35840666
- RFX1: ExTRI2; PMID 37301270
- RIPK3: ExTRI2 (0 up, 3 down); PMID 32182211, 30599260, 36000575
- ROCK1: ExTRI2; PMID 34624146
- RORC: ExTRI2; PMID 33648937
- RRAGD (Ras related GTP binding D): ExTRI2 (2 up, 2 down); PMID 21062981, 23226795, 36305267
- RSAD2: ExTRI2; PMID 32978520
- SELE: ExTRI2 (0 up, 3 down); PMID 27401964, 25541286, 23836589
- SELENBP1: ExTRI2; PMID 33907880
- SEMA6A: ExTRI2; PMID 26621751
- SERPINE1: ExTRI2 (0 up, 8 down); PMID 20440267, 22155056, 27151496, 21712086, 25776510, 23056222, 23819014, 32238698 and 2 more
- SIN3A: ExTRI2; PMID 33627628
- SIRT6: ExTRI2; PMID 36252808
- SIRT7: ExTRI2; PMID 36252808
- SLC10A1: ExTRI2 (4 up, 4 down); PMID 31571363, 19181614, 32738332, 34767876, 28688954, 22808024, 36795945
- SLC10A2: ExTRI2 (1 up, 1 down); PMID 22345550, 32738332
- SLC27A1: ExTRI2; PMID 24224011
- SLC2A4: ExTRI2 (1 up, 3 down); PMID 24500986, 33301311
- SLC3A1: ExTRI2; PMID 32873097
- SLC51A: ExTRI2; PMID 34767876
- SLC51B: ExTRI2 (1 up, 1 down); PMID 32738332, 28688954, 33906588
- SLCO1A2 (solute carrier organic anion transporter family member 1A2): ExTRI2 (1 up, 2 down); PMID 15919853, 32738332, 21281708
- SLCO1C1: ExTRI2; PMID 22808024
- SMAD3: ExTRI2 (0 up, 4 down); PMID 27151496, 23056222, 29109834
- SNAI1: ExTRI2 (2 up, 5 down); PMID 27982105, 37403143, 34178646, 31778952, 35118079, 28624451, 36734286
- SNAI2: ExTRI2; PMID 20440267
- SNCA: ExTRI2 (2 up, 5 down); PMID 31187328, 28028237, 37614147, 33637689, 37674036, 29675576
- SOCS3: ExTRI2 (2 up, 1 down); PMID 28601022, 21454555
- SP7: ExTRI2; PMID 24521946
- SPP1: ExTRI2 (1 up, 2 down); PMID 27562236, 17029980, 31029908, 25939783, 36867945
- SREBF1: ExTRI2 (3 up, 11 down); PMID 20930048, 31691574, 22627062, 28796629, 30300835, 20677908, 35394671, 37823164 and 3 more
- SREBF2: ExTRI2; PMID 18281592
- STAMBP: ExTRI2 (1 up, 3 down); PMID 34049220, 34314818, 30991050
- STAT1: ExTRI2; PMID 32941182
- STAT5B: ExTRI2 (0 up, 2 down); PMID 30114225
- SYT1: ExTRI2 (1 up, 1 down); PMID 15988009, 29454613
- TBK1: ExTRI2; PMID 32863207
- TBR1: ExTRI2; PMID 31059771
- TBXAS1: ExTRI2, SIGNOR, GEREDB (6 up, 2 down); PMID 14565864, 23766848, 10930400
- TFRC: ExTRI2 (1 up, 1 down); PMID 37735410, 35814275
- TGFB1: ExTRI2, CytReg, GEREDB, NTNU Curated (16 up, 36 down); PMID 20103708, 36100149, 35524280, 28888052, 31225944, 25192797, 19647758, 31075320 and 31 more
- THBS1: ExTRI2; PMID 35487305
- THOC1: ExTRI2, NTNU Curated (0 up, 3 down); PMID 23688498
- THY1 (Thy-1 cell surface antigen): ExTRI2; PMID 36672696
- TLR2: ExTRI2 (1 up, 1 down); PMID 32950783, 37862331
- TLR4: ExTRI2 (1 up, 13 down); PMID 31796867, 32641994, 29678610, 37872565, 32579053, 32950783, 25171655, 23341579 and 5 more
- TMPRSS2: ExTRI2 (0 up, 3 down); PMID 32511372, 32545518, 34054222
- TMSB4X: ExTRI2; PMID 36424462
- TNF: ExTRI2 (19 up, 40 down); PMID 34764818, 36100149, 30214546, 20862369, 21176673, 29368435, 24576487, 24615891 and 49 more
- TNFRSF11B: ExTRI2 (1 up, 1 down); PMID 24521946, 38092316
- TNFRSF12A: ExTRI2 (1 up, 2 down); PMID 35696363, 38007933, 25222179
- TNFSF11 (TNF superfamily member 11): ExTRI2 (0 up, 2 down); PMID 23085426, 37365714
- TNFSF12: ExTRI2; PMID 24406502
- TP53 (tumor protein p53): ExTRI2 (6 up, 11 down); PMID 27764939, 24568186, 36990132, 28010924, 26866273, 25860911, 25228981, 28529569 and 15 more
- TRAP1: ExTRI2; PMID 37920489
- TREM1: ExTRI2; PMID 36852060
- TRIB3: ExTRI2; PMID 23637839
- TRIM63: ExTRI2 (0 up, 2 down); PMID 28429615, 28465407
- TRPV1: ExTRI2; PMID 33567446, 8018185, 38042115
- TSLP: ExTRI2; PMID 32457102
- TWIST1: ExTRI2; PMID 34178646, 29565554
- TXNIP (thioredoxin interacting protein): ExTRI2, NTNU Curated (4 up, 16 down); PMID 22869588, 34061990, 38054509, 37760004, 35153783, 28851669, 34241775, 32454347 and 4 more
- TYR: ExTRI2 (0 up, 2 down); PMID 24763530, 38001823
- TYRP1: ExTRI2; PMID 24763530
- UCP2 (uncoupling protein 2): ExTRI2; PMID 29061315
- USP16: ExTRI2; PMID 37777507
- UTRN: ExTRI2 (0 up, 2 down); PMID 28494652
- VCAM1: ExTRI2, GEREDB (3 up, 13 down); PMID 15998244, 12370194, 16339837, 28984166, 26824050, 23843865, 22521609, 19422386 and 7 more
- VIM (vimentin): ExTRI2 (1 up, 2 down); PMID 36400285, 29126308, 32419118, 32457903
- XIAP: ExTRI2; PMID 28758961
- XPO1: ExTRI2; PMID 27033953
- ZNF598: ExTRI2; PMID 36270478

Targets with no sign in the literature, given a positive sign by the database's default rules (185):
- ABCF2: ExTRI2; PMID 28112439
- ACP5: ExTRI2; PMID 26118717, 19196989
- AGFG1: ExTRI2; PMID 34686330
- AGTRAP: ExTRI2; PMID 37939250
- AHRR: ExTRI2; PMID 24258214
- AIFM2: ExTRI2; PMID 35459868, 37633973
- ALS2: ExTRI2; PMID 18769717
- AQP3: ExTRI2; PMID 28515158
- ATF1 (activating transcription factor 1): ExTRI2; PMID 18769717
- BAAT: ExTRI2; PMID 29549163
- BCL2A1 (BCL2 related protein A1): ExTRI2; PMID 37965327
- BCL2L11: ExTRI2; PMID 24310875
- BMAL1: ExTRI2; PMID 35133682
- CACNA1G: ExTRI2; PMID 36199421
- CASP8: ExTRI2; PMID 32942000
- CCNG1: ExTRI2; PMID 35624810
- CDCA4: ExTRI2; PMID 29257222
- CDK12: ExTRI2; PMID 33764436
- CDK6: ExTRI2; PMID 35624810
- CDKN2B: ExTRI2; PMID 24310875
- CERS2: ExTRI2; PMID 33841656
- CHCHD10: ExTRI2; PMID 36405730
- CHML: ExTRI2; PMID 35184380
- CHST1: ExTRI2; PMID 23826874
- CLDN4: ExTRI2; PMID 36070895
- COX5B: ExTRI2; PMID 8806766
- COX8A: ExTRI2; PMID 16516409, 23871830, 9752724
- CPNE5: ExTRI2; PMID 29627306
- CREBBP: ExTRI2; PMID 35242279
- CSN2 (casein beta): ExTRI2; PMID 33505589
- CSN3: ExTRI2; PMID 33505589
- CSNK2A2 (casein kinase 2 alpha 2): ExTRI2; PMID 26882972
- CTNND2: ExTRI2; PMID 36780671
- CXCR5: ExTRI2; PMID 30553016
- CYCS (cytochrome c, somatic): ExTRI2; PMID 28089584
- CYP21A2: ExTRI2; PMID 22808024
- CYP2B6: ExTRI2; PMID 17353348
- CYP2C18: ExTRI2; PMID 16828809
- CYP2S1: ExTRI2; PMID 37113990
- CYP4A11: ExTRI2; PMID 23948738
- DAPK1: ExTRI2; PMID 34348268
- DCTN6: ExTRI2; PMID 35624810
- DCX: ExTRI2; PMID 31293390
- DDAH2: ExTRI2; PMID 25691623
- DDB2: ExTRI2; PMID 27451029
- DSC2: ExTRI2; PMID 25283360
- DUSP4: ExTRI2; PMID 29565554
- EIF4EBP1: ExTRI2; PMID 16647090
- ELF4: ExTRI2; PMID 29565554
- EP300 (EP300 lysine acetyltransferase): ExTRI2; PMID 35242279
- ERCC6L: ExTRI2; PMID 36278682
- ETS1: ExTRI2, TFactS; PMID 16234432
- F2RL2: ExTRI2; PMID 37939567
- FASTK: ExTRI2; PMID 23896025
- FBXL5: ExTRI2; PMID 36724221
- FLG: ExTRI2; PMID 32751111
- FMR1: ExTRI2, NTNU Curated; PMID 16500891
- FOLH1: ExTRI2; PMID 32188872
- FTH1P16: TFactS
- FXN: ExTRI2; PMID 25113747
- GABPA: ExTRI2; PMID 28863367
- GAPDH (glyceraldehyde-3-phosphate dehydrogenase): ExTRI2; PMID 32566084
- GGTLC1: ExTRI2; PMID 25148906
- GNAI2: TFactS
- GNRH1: ExTRI2; PMID 30862296
- GPX8: ExTRI2; PMID 31658977
- GRB2: ExTRI2; PMID 32296328
- GREB1: ExTRI2; PMID 18236473
- GSTT1: ExTRI2; PMID 30316884
- HDAC3: ExTRI2; PMID 26388957
- HOTAIR: ExTRI2; PMID 32717274
- HP: ExTRI2; PMID 25506596
- HPX: ExTRI2; PMID 25506596
- HSPA6: ExTRI2; PMID 34352368
- IQGAP1: ExTRI2; PMID 23788642
- ITGAM: ExTRI2; PMID 38064815
- JAK1: ExTRI2; PMID 32296328
- JAK2 (Janus kinase 2): ExTRI2; PMID 35306369
- KHK: ExTRI2; PMID 33933676
- KIF17: ExTRI2; PMID 21172391
- KISS1: ExTRI2; PMID 25540678
- KLHL1: ExTRI2; PMID 27015836, 29791258
- KRT32: ExTRI2; PMID 22459151
- L2HGDH: ExTRI2; PMID 37267508
- LAMC1: ExTRI2; PMID 31884422
- LAMP1: ExTRI2; PMID 35394671
- LAMP2 (lysosome associated membrane protein 2): ExTRI2; PMID 29950142
- LATS2 (large tumor suppressor kinase 2): ExTRI2; PMID 18236473
- LINC01607: ExTRI2; PMID 37783391
- LRP2: ExTRI2; PMID 22859857
- LRRC8A: ExTRI2; PMID 36465125
- LTBP3 (latent transforming growth factor beta binding protein 3): ExTRI2; PMID 37249312
- LUCAT1: ExTRI2; PMID 32717274
- LYZ: ExTRI2; PMID 28625800
- MAFA: ExTRI2; PMID 36109786
- MAPK3: ExTRI2; PMID 35242279
- MAPK7: ExTRI2; PMID 35242279
- MAPK9: ExTRI2; PMID 35242279
- MAT1A: ExTRI2; PMID 32371093
- MC1R: ExTRI2; PMID 36978940
- ME3: ExTRI2; PMID 33619771
- MEG3: ExTRI2; PMID 35850009
- MGST3 (microsomal glutathione S-transferase 3): ExTRI2; PMID 29549163
- MIR107 (microRNA 107): ExTRI2; PMID 32142889
- MPST: ExTRI2; PMID 33456997
- MRPL12: ExTRI2; PMID 33444714, 34761064
- MSRB3: ExTRI2; PMID 33479888
- MT1A: ExTRI2; PMID 23947958
- MT1E: ExTRI2; PMID 34679746
- MT1X: ExTRI2; PMID 20826540
- NEK8: ExTRI2; PMID 29565554
- NFKBIB: ExTRI2; PMID 18769717
- NPC1L1: ExTRI2; PMID 35023619
- OPA1: ExTRI2; PMID 36963264
- OPRD1: ExTRI2; PMID 29143802, 28700700
- OPTN: ExTRI2; PMID 33628368
- OSGIN2: ExTRI2; PMID 36804807
- PANX2: ExTRI2; PMID 37939567
- PAX9: ExTRI2; PMID 37249312
- PCK2: ExTRI2; PMID 36403077
- PDK4: ExTRI2; PMID 37663119
- PGAM5: ExTRI2; PMID 36780919, 29302811
- PIK3CA (phosphatidylinositol-4,5-bisphosphate 3-kinase catalytic subunit alpha): ExTRI2; PMID 35242279
- PIK3R1: ExTRI2; PMID 33098623
- PITX2: ExTRI2; PMID 27251288, 34716303
- PON2: ExTRI2; PMID 22236145
- PPARD: ExTRI2; PMID 32619021
- PPIG: ExTRI2; PMID 36467050
- PPP1R15B: ExTRI2, NTNU Curated; PMID 18769717
- PPP4R1: ExTRI2; PMID 32717274
- PRRT2: ExTRI2; PMID 35242279
- PRRX2: ExTRI2; PMID 36001172
- PSMA3: ExTRI2; PMID 16298756
- PSMA6: ExTRI2; PMID 30129387
- PSMB7: ExTRI2; PMID 30129387
- PTGES: ExTRI2; PMID 35714824
- RAB27B: ExTRI2; PMID 34686330
- RIT1: ExTRI2; PMID 35242279
- S100A6: ExTRI2; PMID 15878395, 37670392
- SCARB1 (scavenger receptor class B member 1): ExTRI2; PMID 30706921
- SDHB: ExTRI2, TRRUST; PMID 9492280
- SEMA3A: ExTRI2; PMID 37838333
- SIRT5: ExTRI2; PMID 35963851
- SLC16A3: ExTRI2; PMID 28846107
- SLC1A2: ExTRI2; PMID 31100299
- SLC1A5 (solute carrier family 1 member 5): ExTRI2; PMID 37928274
- SLC25A19: ExTRI2; PMID 12084707
- SLC29A1: ExTRI2; PMID 30402855
- SLC30A10: ExTRI2; PMID 27812191
- SLC39A3: ExTRI2; PMID 27812191
- SLC48A1: ExTRI2; PMID 23766848
- SMAD2: ExTRI2; PMID 32296328
- SMN1 (survival of motor neuron 1, telomeric): ExTRI2; PMID 37573407
- SORD: ExTRI2; PMID 33933676
- SPI1: ExTRI2; PMID 25840997
- SRC: ExTRI2; PMID 32313198
- STIP1: ExTRI2; PMID 21443194
- SULT2A1: ExTRI2; PMID 30030101
- TAB1: ExTRI2; PMID 29565554
- TCEAL1: ExTRI2; PMID 24258214
- TFB1M: ExTRI2; PMID 18666547, 31629659
- TFDP1: ExTRI2; PMID 35624810
- TKFC: ExTRI2; PMID 33933676
- TNFRSF13C: ExTRI2; PMID 34159680
- TNFSF10: ExTRI2; PMID 32942000
- TOMM22 (translocase of outer mitochondrial membrane 22): ExTRI2; PMID 28511966
- TOMM34: ExTRI2; PMID 18364745
- TRIM16: ExTRI2; PMID 30525100
- TRIM16L: ExTRI2; PMID 37939567
- TRIM24: ExTRI2; PMID 32128917
- TRIM25 (tripartite motif containing 25): ExTRI2; PMID 36075446
- TYMS: ExTRI2; PMID 24180415
- UBA1: ExTRI2; PMID 28511966
- UBE2D3: ExTRI2; PMID 28511966
- UCA1: ExTRI2; PMID 32717274
- UGDH: ExTRI2; PMID 24859727
- UGT1A4 (UDP glucuronosyltransferase family 1 member A4): ExTRI2; PMID 19593404
- USP19 (ubiquitin specific peptidase 19): ExTRI2; PMID 35613680
- VNN1: ExTRI2; PMID 21544513
- WEE1: ExTRI2; PMID 25524062
- WNT3A: ExTRI2; PMID 33476627
- WWTR1: ExTRI2; PMID 31918259
- XPC: ExTRI2; PMID 27451029
- ZC3H14: ExTRI2; PMID 29627306
- ZNF326: ExTRI2; PMID 29627306

Regulator: NFE2L2 (NFE2 like bZIP transcription factor 2)
